pathway: Insect hormone biosynthesis

ModelSEED model template for Gram-positive bacteria, version 7. Each reaction is followed by the functional roles that bring it into a model.

NADP + 2-trans,6-trans-Farnesol <=> NADPH + H+ + 2-trans,6-trans-Farnesal (rxn02337; conditional)
  requires: farnesol dehydrogenase (EC 1.1.1.216)
H2O + Farnesyldiphosphate => PPi + H+ + Farnesol (rxn11530; conditional)
NADPH + O2 + H+ + Methyl farnesoate => H2O + NADP + Juvenile hormone III (rxn11534; conditional)
H2O + Juvenile hormone III <=> H+ + Methanol + Juvenile hormone III acid (rxn11535; conditional)
S-Adenosyl-L-methionine + Juvenile hormone III acid <=> S-Adenosyl-homocysteine + Juvenile hormone III (rxn11537; conditional)
H2O + Juvenile hormone III <=> (10S)-Juvenile hormone III diol (rxn11539; gapfilling)
H2O + (10S)-Juvenile hormone III diol <=> H+ + Methanol + (10S)-Juvenile hormone III acid diol (rxn11536; conditional)
H2O + Juvenile hormone III acid <=> (10S)-Juvenile hormone III acid diol (rxn11538; gapfilling)
O2 + Ecdysone => H2O2 + 3-Dehydroecdysone (rxn01707; conditional)
NADH + H+ + 3-Dehydroecdysone <=> NAD + 3-Epiecdysone (rxn11526; gapfilling)
NADH + H+ + 3-Dehydroecdysone <=> NAD + Ecdysone (rxn11527; gapfilling)
ATP + (10S)-Juvenile hormone III diol => ADP + (10S)-Juvenile hormone III diol phosphate (rxn11540; gapfilling)